Assembly factors and their roles in quality control during ribosome maturation

Organism: Plasmodium falciparum 3D7
Source: Malaria Parasite Metabolic Pathways (MPMP)

Category: Genetic Information Processing > Translation

Proteins in the map:
- PF3D7_1415800: ribosomal RNA small subunit methyltransferase a1
- PF3D7_1109400
- PF3D7_0214400: protein ltv1, putative
- PF3D7_0418700
- PF3D7_1469300: pre-rRNA-processing protein pno1, putative
- PF3D7_0420100: serine/threonine protein kinase RIO2
- PF3D7_1451900: ribosome biogenesis protein TSR1, putative
- PF3D7_0607000: translation initiation factor IF-2, putative
- PF3D7_1368200: ABC transporter E family member 1, putative
- PF3D7_0722100: protein pelota homolog, putative
- PF3D7_1428300: proliferation-associated protein 2g4, putative
- PF3D7_0729300: 60S ribosomal export protein NMD3, putative
- PF3D7_1332800: eukaryotic translation initiation factor 6, putative
- PF3D7_1123400: eukaryotic peptide chain release factor GTP-binding subunit, putative, erf3
- PF3D7_1469000
- PF3D7_0818900: PfHsp70-1
- PF3D7_1367600: ribosome biogenesis protein MRT4, putative
- PF3D7_0307200: 60S ribosomal protein L7, putative
- PF3D7_1309100: 60S ribosomal protein L24, putative
- PF3D7_1005600: DnaJ protein, putative
- PF3D7_0409800: zinc finger protein, putative
- PF3D7_0309000: dual specificity protein phosphatase
- PF3D7_1431300: large subunit GTPase 1, putative
- PF3D7_1130200: 60S ribosomal protein P0
- PF3D7_1103100: 60S acidic ribosomal protein P1, putative
- PF3D7_0309600: 60S acidic ribosomal protein P2
